Pathway: NAD(+) biosynthesis
Organism: Streptococcus equi subsp. equi (strain 4047)

Class: Cofactor biosynthesis

Sub-pathway: NAD(+) from deamido-NAD(+) (ammonia route)
Step 1 of 1: NH(3)-dependent NAD(+) synthetase, gene nadE (SEQ_1792), UniProt C0M795, EC 6.3.1.5
  deamido-NAD(+) + NH4(+) + ATP = AMP + diphosphate + NAD(+) + H(+) [RHEA:21188]
  Function: Catalyzes the ATP-dependent amidation of deamido-NAD to form NAD. Uses ammonia as a nitrogen source.
  Evidence for the pathway: by sequence model
